Nitrogen Dioxide
Gallus gallus, Comparative Toxicogenomics Database, MeSH D009585

Nitrogen Dioxide results in increased susceptibility to protein:
- OVAL (PMID 28935613)

Interactions in context:
- OVAL protein promotes the reaction [Nitrogen Dioxide results in increased susceptibility to OVAL protein] (PMID 28935613)
